Pathway: GMP biosynthesis
Organism: Synechococcus sp. (strain ATCC 27144 / PCC 6301 / SAUG 1402/1) (Anacystis nidulans)

Class: Purine metabolism

Sub-pathway: GMP from XMP (L-Gln route)
Step 1 of 1: GMP synthase [glutamine-hydrolyzing], gene guaA (syc1322_d), UniProt Q5N2F8, EC 6.3.5.2
  XMP + L-glutamine + ATP + H2O = GMP + L-glutamate + AMP + diphosphate + 2 H(+) [RHEA:11680]
  Function: Catalyzes the synthesis of GMP from XMP.
  Evidence for the pathway: by sequence model
